Operon: tdcR
Species: Escherichia coli K-12 MG1655
Database: RegulonDB 14.5
Location: 3267380-3267598, forward strand
Promoter sequences: the transcription start is the capital letter

Genes in order:
1. tdcR (b3119): DNA-binding transcriptional activator TdcR

Transcription units:
- tdcR; repressed by Nac. Weak evidence.
